Automatic matches of the figure's words to Homo sapiens gene names (unchecked): PTEN, CD36, FASN, MTOR, ACLY

Caption: Altered fatty acid metabolism and potential drugs in DLBCL. Fatty acids are transported into DLBCL cells via CD36. Fatty acids are finally converted to acetyl-CoA by a series of oxidation reactions and enter the TCA cycle. A product in the TCA cycle, citrate is transported out of mitochondria by CTP. In cytoplasm, citrate and CoASH are converted to acetyl-CoA catalyzed by ACLY. FASN, the key enzyme in fatty acid synthesis, inhibits the activation of PI3K. PI3K phosphorylates PIP2 to PIP3, and then activates AKT/mTOR pathway to promote cell survival. On the contrary, PTEN dephosphorylates PIP3. Fasnall is a selective FASN inhibitor. Metformin is an inhibitor of CD36. TCA: tricarboxylic acid; FAO: fatty acid oxidation; FASN: fatty acid synthesis; α-KG: α-ketoglutarate; ACLY: ATP-citrate lyase; PYR: pyruvate; CTP: citrate transporter protein; PTEN: phosphatase and tensin homologue; mTOR: metabolic regulator mammalian target of rapamycin; CoASH: coenzyme A. PIP3: phosphatidylinositol 3,4,5-trisphosphate; PIP2: phosphatidylinositol 4,5-bisphosphate
Paper: The Metabolism and Immune Environment in Diffuse Large B-Cell Lymphoma. Jianbo Wu, et al. Metabolites. 2023 Jun;13(6). PMC10300995, F3
Pathway figure: Altered fatty acid metabolism and potential drugs in DLBCL
